MNXR148361: reaction in the MetaNetX namespace

Reaction: (+)-aristolochene = PR-toxin
Not balanced or not checked.

The same reaction in each source database:
- KEGG R03798: Aristolochene <=> PR-toxin
